ROS Detoxification in Homo sapiens
Subsystem of iAT_PLT_636, a genome-scale metabolic model of Homo sapiens. It holds 6 reactions and 3 genes.

- 2 H+ + 2 Superoxide anion → Hydrogen peroxide + O2 in the peroxisome/glyoxysome. Superoxide dismutase, peroxisome (EC 1.15.1.1), encoded by SOD1. Rhea 20696, 20699; KEGG R00275; MetaNetX MNXR104498.
- 2 H+ + 2 Superoxide anion → Hydrogen peroxide + O2 in the cytosol. Superoxide dismutase (EC 1.15.1.1), encoded by SOD1. Rhea 20696, 20699; KEGG R00275; MetaNetX MNXR104498.
- 2 Hydrogen peroxide → 2 H2O + O2 in the mitochondria. Catalase (EC 1.11.1.21, 1.11.1.6), encoded by CAT. Rhea 20309, 20310; KEGG R00009; MetaNetX MNXR96455.
- Ferrocytochrome C + O2 → Ferricytochrome c + Superoxide anion in the mitochondria. LSOProd, no gene assigned. MetaNetX MNXR138560.
- 2 H+ + 2 Superoxide anion → Hydrogen peroxide + O2 in the mitochondria. Superoxide dismutase (EC 1.15.1.1), encoded by SOD2. Rhea 20696, 20699; KEGG R00275; MetaNetX MNXR104498.
- 12-Hydroperoxyeicosa-5,8,10,14-tetraenoate + 2 Reduced glutathione ⇌ 12 hydroxy arachidonic acid + Oxidized glutathione + H2O in the cytosol. HPETOX, no gene assigned. MetaNetX MNXR100690.